Organism: Homo sapiens
Source: TRRUST v2
Content: regulatory links found by sentence-based text mining and checked by hand

Targets, direction not stated (1):
- RPL3 (ribosomal protein L3): PMID 21705779

Transcription factor: KHSRP (KH-type splicing regulatory protein)
